Spironolactone
Danio rerio, Comparative Toxicogenomics Database, MeSH D013148

Interactions in context:
- Spironolactone binds to and affects the activity of AR protein (PMID 33049310)
- Spironolactone binds to and results in increased activity of ESR2B protein (PMID 33049310)
- Spironolactone binds to and results in increased activity of THRB protein (PMID 33049310)
